Class: enzyme

Members:
PLD1: PLD1 (phospholipase D1)
PLD2: PLD2 (phospholipase D2)

Target family: Phosphatidylcholine-specific phospholipase D